A compound

Properties
  Formula: C18H21O9SR

Classification
  Lipids > FA  Fatty acyls > FA07 Fatty esters > FA0706 Fatty acyl ACPs

Name of this compound: 9-Hydroxy-3,5,7,11,13,15,17-octaoxo-octadecanoyl-[acp]
KEGG compound C12360

Cross-references
  PubChem: 582750
  ChEBI: 31152
